Pathway figure: Vitamin C: From nutrition to oxygen sensing and epigenetics
Paper: Vitamin C: From nutrition to oxygen sensing and epigenetics. Thomas Kietzmann. Redox Biol. 2023 Jul;63:102753. PMC10245123, F1
Text mining of the figure suggests these Homo sapiens genes: STS, PYCARD, SLC23A1, SLC23A2, SLC2A1

Caption: Cellular uptake and use of ascorbate. Ascorbate (Asc) is taken up by human cells with the help of the sodium-dependent vitamin C transporters SVCT1 and SVCT2. Dehydroascorbate (DHA) can be transported by different glucose (GLUT) transporters depending on cell type. Within cells ascorbate can serve as antioxidant, as enzyme substrate in reactions generating peptides and hormones such as dopamine. As cosubstrate in 2-oxoglutarate-dependent dioxygenase (2ODDs) reactions it takes part in ECM regulation via e.g., collagen synthesis as well as gene regulation by modulating HIF prolyl hydroxylases and histone demethylases. DHA catabolism can, via the pentose phosphate pathway, contribute to nucleotide synthesis by generating xylulose 5-phosphate. (See text for details).
